APOM, apolipoprotein M (Homo sapiens)

Lipid-related gene in the LIPID MAPS Proteome Database (LMP000493). Gene ID 55937. UniProt O95445.

Synonyms: G3a; HSPC336; NG20; apo-M
Alternate names: apolipoprotein M; protein G3a; NG20-like protein; alternative name: G3a, NG20
Map Location: 6p21.33
Summary: The protein encoded by this gene is an apolipoprotein and member of the lipocalin protein family. It is found associated with high density lipoproteins and to a lesser extent with low density lipoproteins and triglyceride-rich lipoproteins. The encoded protein is secreted through the plasma membrane but remains membrane-bound, where it is involved in lipid transport. Alternate splicing results in both coding and non-coding variants of this gene. [provided by RefSeq, Jan 2012]
Function: Probably involved in lipid transport. Can bind sphingosine-1-phosphate, myristic acid, palmitic acid and stearic acid, retinol, all-trans-retinoic acid and 9-cis-retinoic acid.
Similarity: Belongs to the calycin superfamily. Lipocalin family. Highly divergent.
Subcellular Location: Secreted {ECO
Tissue Specificity: Plasma protein. Expressed in liver and kidney.
GO function: antioxidant activity (IDA); lipid transporter activity (IDA); phospholipid binding (IDA)
GO process: cholesterol efflux (IDA); cholesterol homeostasis (IC); high-density lipoprotein particle assembly (ISS); high-density lipoprotein particle clearance (ISS); high-density lipoprotein particle remodeling (IMP); lipoprotein metabolic process (IEA); negative regulation of plasma lipoprotein particle oxidation (IDA); response to glucose (IEA); reverse cholesterol transport (ISS)
GO component: discoidal high-density lipoprotein particle (IDA); extracellular vesicular exosome (IDA); high-density lipoprotein particle (IDA); integral component of plasma membrane (TAS); low-density lipoprotein particle (IDA); spherical high-density lipoprotein particle (IDA); very-low-density lipoprotein particle (IDA)
Domains: Apolipoprotein M; Calycin-like